Left side:
- 4-phosphohexanoyl-CoA [4-phosphohexanoyl-CoA(6−)]: CHEBI:231937; formula C27H41N7O21P4S, charge -6; SMILES CCC(CCC(=O)SCCNC(=O)CCNC(=O)[C@H](O)C(C)(C)COP(=O)([O-])OP(=O)([O-])OC[C@H]1O[C@@H](n2cnc3c(N)ncnc32)[C@H](O)[C@@H]1OP(=O)([O-])[O-])OP(=O)([O-])[O-]
Right side:
- (2E)-hexenoyl-CoA [trans-hex-2-enoyl-CoA(4−)]: CHEBI:62077; formula C27H40N7O17P3S, charge -4; SMILES CCC/C=C/C(=O)SCCNC(=O)CCNC(=O)[C@H](O)C(C)(C)COP(=O)([O-])OP(=O)([O-])OC[C@H]1O[C@@H](n2cnc3c(N)ncnc32)[C@H](O)[C@@H]1OP(=O)([O-])[O-]
- phosphate [hydrogenphosphate]: CHEBI:43474; formula HO4P, charge -2; SMILES O=P([O-])([O-])O
Reaction SMILES (left to right): CCC(CCC(=O)SCCNC(=O)CCNC(=O)[C@H](O)C(C)(C)COP(=O)([O-])OP(=O)([O-])OC[C@H]1O[C@@H](N2C=NC3=C2N=CN=C3N)[C@H](O)[C@@H]1OP(=O)([O-])[O-])OP(=O)([O-])[O-]>>CCC/C=C/C(=O)SCCNC(=O)CCNC(=O)[C@H](O)C(C)(C)COP(=O)([O-])OP(=O)([O-])OC[C@H]1O[C@@H](N2C=NC3=C2N=CN=C3N)[C@H](O)[C@@H]1OP(=O)([O-])[O-].O=P([O-])([O-])O
Status: approved, chemically balanced.

Enzymes curated in Swiss-Prot (2 proteins, 2 organisms):
- Mus musculus (Mouse): Acad10, Acyl-CoA dehydrogenase family member 10 (Q8K370; physiological direction left-to-right; experimental; PMID:39174697)
- Homo sapiens (Human): ACAD10, Acyl-CoA dehydrogenase family member 10 (Q6JQN1; physiological direction left-to-right; by similarity)

Literature: PMID:39174697

These participants make up RHEA:86903: 4-phosphohexanoyl-CoA = (2E)-hexenoyl-CoA + phosphate
Comment: According to PMID:39174697 FAD is needed, however, the reaction does not require a terminal electron acceptor, indicating that the electrons from the substrate are somehow donated back to the substrate. Further work is required to clarify the mechanistic roles of FAD.
